Ortholog: Mimiviridae probable sterol 14alpha-demethylase
KEGG ortholog K26422
Symbol: L808
EC: 1.14.14.154

Functional classification:
- KEGG Orthology (KO) > Brite Hierarchies > Viral protein families > Viral proteins
- Enzymes > 1. Oxidoreductases > 1.14  Acting on paired donors, with incorporation or reduction of molecular oxygen > 1.14.14  With reduced flavin or flavoprotein as one donor, and incorporation of one atom of oxygen into the other donor > 1.14.14.154  sterol 14alpha-demethylase
- Viral proteins > dsDNA viruses > Acanthamoeba polyphaga mimivirus

Cross-references:
- GO: 0008398

References:
- Raoult D et al. The 1.2-megabase genome sequence of Mimivirus. Science 306:1344-50 (2004) doi:10.1126/science.1101485
- Lamb DC et al. The first virally encoded cytochrome p450. J Virol 83:8266-9 (2009) doi:10.1128/JVI.00289-09
